bisphenol F (part 3 of 14)
Homo sapiens, Comparative Toxicogenomics Database, MeSH C000611646

- [INS protein co-treated with Dexamethasone co-treated with 1-Methyl-3-isobutylxanthine co-treated with Indomethacin co-treated with bisphenol F] results in increased expression of CCDC167 mRNA (PMID 28628672)
- [INS protein co-treated with Dexamethasone co-treated with 1-Methyl-3-isobutylxanthine co-treated with Indomethacin co-treated with bisphenol F] results in increased expression of CCDC177 mRNA (PMID 28628672)
- [bisphenol F co-treated with Fulvestrant] results in decreased methylation of CCDC198 gene (PMID 31601247)
- [INS protein co-treated with Dexamethasone co-treated with 1-Methyl-3-isobutylxanthine co-treated with Indomethacin co-treated with bisphenol F] results in decreased expression of CCDC47 mRNA (PMID 28628672)
- [INS protein co-treated with Dexamethasone co-treated with 1-Methyl-3-isobutylxanthine co-treated with Indomethacin co-treated with bisphenol F] results in increased expression of CCDC59 mRNA (PMID 28628672)
- [INS protein co-treated with Dexamethasone co-treated with 1-Methyl-3-isobutylxanthine co-treated with Indomethacin co-treated with bisphenol F] results in increased expression of CCDC85A mRNA (PMID 28628672)
- [INS protein co-treated with Dexamethasone co-treated with 1-Methyl-3-isobutylxanthine co-treated with Indomethacin co-treated with bisphenol F] results in decreased expression of CCNC mRNA (PMID 28628672)
- Fulvestrant inhibits the reaction [bisphenol F results in increased expression of CCND1 protein] (PMID 28808208)
- [bisphenol F co-treated with Fulvestrant] results in increased methylation of CCND3 gene (PMID 31601247)
- Fulvestrant inhibits the reaction [bisphenol F results in increased expression of CCNE1 protein] (PMID 28808208)
- [INS protein co-treated with Dexamethasone co-treated with 1-Methyl-3-isobutylxanthine co-treated with Indomethacin co-treated with bisphenol F] results in decreased expression of CCNI mRNA (PMID 28628672)
- [INS protein co-treated with Dexamethasone co-treated with 1-Methyl-3-isobutylxanthine co-treated with Indomethacin co-treated with bisphenol F] results in decreased expression of CCNL2 mRNA (PMID 28628672)
- [INS protein co-treated with Dexamethasone co-treated with 1-Methyl-3-isobutylxanthine co-treated with Indomethacin co-treated with bisphenol F] results in decreased expression of CCT4 mRNA (PMID 28628672)
- [INS protein co-treated with Dexamethasone co-treated with 1-Methyl-3-isobutylxanthine co-treated with Indomethacin co-treated with bisphenol F] results in decreased expression of CD163 mRNA (PMID 28628672)
- [INS protein co-treated with Dexamethasone co-treated with 1-Methyl-3-isobutylxanthine co-treated with Indomethacin co-treated with bisphenol F] results in increased expression of CD2BP2 mRNA (PMID 28628672)
- [INS protein co-treated with Dexamethasone co-treated with 1-Methyl-3-isobutylxanthine co-treated with Indomethacin co-treated with bisphenol F] results in increased expression of CD302 mRNA (PMID 28628672)
- [INS protein co-treated with Dexamethasone co-treated with 1-Methyl-3-isobutylxanthine co-treated with Indomethacin co-treated with bisphenol F] results in increased expression of CD81 mRNA (PMID 28628672)
- [INS protein co-treated with Dexamethasone co-treated with 1-Methyl-3-isobutylxanthine co-treated with Indomethacin co-treated with bisphenol F] results in decreased expression of CD9 mRNA (PMID 28628672)
- [INS protein co-treated with Dexamethasone co-treated with 1-Methyl-3-isobutylxanthine co-treated with Indomethacin co-treated with bisphenol F] affects the expression of CD99 mRNA (PMID 28628672)
- [INS protein co-treated with Dexamethasone co-treated with 1-Methyl-3-isobutylxanthine co-treated with Indomethacin co-treated with bisphenol F] results in decreased expression of CDC34 mRNA (PMID 28628672)
- [bisphenol F co-treated with Fulvestrant] results in decreased methylation of CDC37L1 gene (PMID 31601247)
- [INS protein co-treated with Dexamethasone co-treated with 1-Methyl-3-isobutylxanthine co-treated with Indomethacin co-treated with bisphenol F] results in increased expression of CDC42BPB mRNA (PMID 28628672)
- [INS protein co-treated with Dexamethasone co-treated with 1-Methyl-3-isobutylxanthine co-treated with Indomethacin co-treated with bisphenol F] results in increased expression of CDC42EP4 mRNA (PMID 28628672)
- [INS protein co-treated with Dexamethasone co-treated with 1-Methyl-3-isobutylxanthine co-treated with Indomethacin co-treated with bisphenol F] results in decreased expression of CDC42SE1 mRNA (PMID 28628672)
- [INS protein co-treated with Dexamethasone co-treated with 1-Methyl-3-isobutylxanthine co-treated with Indomethacin co-treated with bisphenol F] results in decreased expression of CDCA2 mRNA (PMID 28628672)
- [INS protein co-treated with Dexamethasone co-treated with 1-Methyl-3-isobutylxanthine co-treated with Indomethacin co-treated with bisphenol F] results in increased expression of CDCA4 mRNA (PMID 28628672)
- [INS protein co-treated with Dexamethasone co-treated with 1-Methyl-3-isobutylxanthine co-treated with Indomethacin co-treated with bisphenol F] results in decreased expression of CDCA7 mRNA (PMID 28628672)
- [INS protein co-treated with Dexamethasone co-treated with 1-Methyl-3-isobutylxanthine co-treated with Indomethacin co-treated with bisphenol F] results in decreased expression of CDCA7L mRNA (PMID 28628672)
- Fulvestrant inhibits the reaction [bisphenol F results in increased expression of CDH1 protein] (PMID 28808208)
- Fulvestrant inhibits the reaction [bisphenol F results in increased expression of CDH2 protein] (PMID 28808208)
- [bisphenol F co-treated with Fulvestrant] results in increased methylation of CDK2 gene (PMID 31601247)
- [INS protein co-treated with Dexamethasone co-treated with 1-Methyl-3-isobutylxanthine co-treated with Indomethacin co-treated with bisphenol F] results in increased expression of CDK4 mRNA (PMID 28628672)
- [INS protein co-treated with Dexamethasone co-treated with 1-Methyl-3-isobutylxanthine co-treated with Indomethacin co-treated with bisphenol F] results in decreased expression of CDK5RAP3 mRNA (PMID 28628672)
- [INS protein co-treated with Dexamethasone co-treated with 1-Methyl-3-isobutylxanthine co-treated with Indomethacin co-treated with bisphenol F] results in decreased expression of CDK6 mRNA (PMID 28628672)
- [bisphenol F co-treated with cylindrospermopsin] results in increased expression of CDKN1A mRNA (PMID 32244372)
- [INS protein co-treated with Dexamethasone co-treated with 1-Methyl-3-isobutylxanthine co-treated with Indomethacin co-treated with bisphenol F] results in increased expression of CDKN1B mRNA (PMID 28628672)
- [INS protein co-treated with Dexamethasone co-treated with 1-Methyl-3-isobutylxanthine co-treated with Indomethacin co-treated with bisphenol F] results in increased expression of CDON mRNA (PMID 28628672)
- [bisphenol F co-treated with Fulvestrant] results in increased methylation of CDPF1 gene (PMID 31601247)
- [INS protein co-treated with Dexamethasone co-treated with 1-Methyl-3-isobutylxanthine co-treated with Indomethacin co-treated with bisphenol F] results in decreased expression of CDR2 mRNA (PMID 28628672)
- [INS protein co-treated with Dexamethasone co-treated with 1-Methyl-3-isobutylxanthine co-treated with Indomethacin co-treated with bisphenol F] results in increased expression of CDS2 mRNA (PMID 28628672)
- [INS protein co-treated with Dexamethasone co-treated with 1-Methyl-3-isobutylxanthine co-treated with Indomethacin co-treated with bisphenol F] results in increased expression of CDV3 mRNA (PMID 28628672)
- [bisphenol A co-treated with bisphenol F co-treated with bisphenol S] results in increased expression of CEBPA mRNA (PMID 35736896)
- [bisphenol A co-treated with bisphenol F co-treated with bisphenol S] results in increased expression of CEBPA protein (PMID 35736896)
- [bisphenol F co-treated with Dexamethasone co-treated with 1-Methyl-3-isobutylxanthine co-treated with INS protein] results in increased expression of CEBPA mRNA (PMID 33865937)
- [bisphenol F co-treated with Dexamethasone co-treated with 1-Methyl-3-isobutylxanthine co-treated with INS protein] results in increased expression of CEBPA protein (PMID 33865937)
- [INS protein co-treated with Dexamethasone co-treated with 1-Methyl-3-isobutylxanthine co-treated with Indomethacin co-treated with bisphenol F] results in increased expression of CEBPB mRNA (PMID 28628672)
- [bisphenol F co-treated with Fulvestrant] results in increased methylation of CEBPD gene (PMID 31601247)
- [INS protein co-treated with Dexamethasone co-treated with 1-Methyl-3-isobutylxanthine co-treated with Indomethacin co-treated with bisphenol F] results in increased expression of CELF1 mRNA (PMID 28628672)
- [INS protein co-treated with Dexamethasone co-treated with 1-Methyl-3-isobutylxanthine co-treated with Indomethacin co-treated with bisphenol F] results in decreased expression of CENPT mRNA (PMID 28628672)
- [INS protein co-treated with Dexamethasone co-treated with 1-Methyl-3-isobutylxanthine co-treated with Indomethacin co-treated with bisphenol F] results in decreased expression of CENPX mRNA (PMID 28628672)
- [INS protein co-treated with Dexamethasone co-treated with 1-Methyl-3-isobutylxanthine co-treated with Indomethacin co-treated with bisphenol F] results in decreased expression of CEP131 mRNA (PMID 28628672)
- [INS protein co-treated with Dexamethasone co-treated with 1-Methyl-3-isobutylxanthine co-treated with Indomethacin co-treated with bisphenol F] results in decreased expression of CEP135 mRNA (PMID 28628672)
- [INS protein co-treated with Dexamethasone co-treated with 1-Methyl-3-isobutylxanthine co-treated with Indomethacin co-treated with bisphenol F] results in increased expression of CEP164 mRNA (PMID 28628672)
- [bisphenol F co-treated with Fulvestrant] results in increased methylation of CEP170 gene (PMID 31601247)
- [bisphenol F co-treated with Fulvestrant] results in increased methylation of CEP170B gene (PMID 31601247)
- [INS protein co-treated with Dexamethasone co-treated with 1-Methyl-3-isobutylxanthine co-treated with Indomethacin co-treated with bisphenol F] results in decreased expression of CEP170B mRNA (PMID 28628672)
- [INS protein co-treated with Dexamethasone co-treated with 1-Methyl-3-isobutylxanthine co-treated with Indomethacin co-treated with bisphenol F] results in decreased expression of CEP250 mRNA (PMID 28628672)
- [bisphenol F co-treated with Fulvestrant] results in increased methylation of CERS1 gene (PMID 31601247)
- [bisphenol F co-treated with Fulvestrant] results in increased methylation of CERS2 gene (PMID 31601247)
- [INS protein co-treated with Dexamethasone co-treated with 1-Methyl-3-isobutylxanthine co-treated with Indomethacin co-treated with bisphenol F] results in increased expression of CETN2 mRNA (PMID 28628672)
- [bisphenol F co-treated with Fulvestrant] results in increased methylation of CFAP100 gene (PMID 31601247)
- [bisphenol F co-treated with Fulvestrant] results in decreased methylation of CFAP61 gene (PMID 31601247)
- [bisphenol F co-treated with Fulvestrant] results in increased methylation of CFAP97D1 gene (PMID 31601247)
- [INS protein co-treated with Dexamethasone co-treated with 1-Methyl-3-isobutylxanthine co-treated with Indomethacin co-treated with bisphenol F] results in increased expression of CFL1 mRNA (PMID 28628672)
- [INS protein co-treated with Dexamethasone co-treated with 1-Methyl-3-isobutylxanthine co-treated with Indomethacin co-treated with bisphenol F] results in decreased expression of CFL2 mRNA (PMID 28628672)
- [INS protein co-treated with Dexamethasone co-treated with 1-Methyl-3-isobutylxanthine co-treated with Indomethacin co-treated with bisphenol F] results in decreased expression of CHAF1B mRNA (PMID 28628672)
- [INS protein co-treated with Dexamethasone co-treated with 1-Methyl-3-isobutylxanthine co-treated with Indomethacin co-treated with bisphenol F] results in decreased expression of CHD1 mRNA (PMID 28628672)
- [INS protein co-treated with Dexamethasone co-treated with 1-Methyl-3-isobutylxanthine co-treated with Indomethacin co-treated with bisphenol F] results in decreased expression of CHD2 mRNA (PMID 28628672)
- [INS protein co-treated with Dexamethasone co-treated with 1-Methyl-3-isobutylxanthine co-treated with Indomethacin co-treated with bisphenol F] results in decreased expression of CHD4 mRNA (PMID 28628672)
- [INS protein co-treated with Dexamethasone co-treated with 1-Methyl-3-isobutylxanthine co-treated with Indomethacin co-treated with bisphenol F] results in increased expression of CHD8 mRNA (PMID 28628672)
- [bisphenol F co-treated with Fulvestrant] results in decreased methylation of CHD9 gene (PMID 31601247)
- [INS protein co-treated with Dexamethasone co-treated with 1-Methyl-3-isobutylxanthine co-treated with Indomethacin co-treated with bisphenol F] results in increased expression of CHIC2 mRNA (PMID 28628672)
- [INS protein co-treated with Dexamethasone co-treated with 1-Methyl-3-isobutylxanthine co-treated with Indomethacin co-treated with bisphenol F] results in increased expression of CHID1 mRNA (PMID 28628672)
- [INS protein co-treated with Dexamethasone co-treated with 1-Methyl-3-isobutylxanthine co-treated with Indomethacin co-treated with bisphenol F] results in decreased expression of CHKB mRNA (PMID 28628672)
- [bisphenol F co-treated with Fulvestrant] results in increased methylation of CHLSN gene (PMID 31601247)
- [INS protein co-treated with Dexamethasone co-treated with 1-Methyl-3-isobutylxanthine co-treated with Indomethacin co-treated with bisphenol F] results in increased expression of CHMP1A mRNA (PMID 28628672)
- [INS protein co-treated with Dexamethasone co-treated with 1-Methyl-3-isobutylxanthine co-treated with Indomethacin co-treated with bisphenol F] results in increased expression of CHMP4A mRNA (PMID 28628672)
- [bisphenol F co-treated with Fulvestrant] results in increased methylation of CHPF gene (PMID 31601247)
- [INS protein co-treated with Dexamethasone co-treated with 1-Methyl-3-isobutylxanthine co-treated with Indomethacin co-treated with bisphenol F] results in increased expression of CHRDL1 mRNA (PMID 28628672)
- [bisphenol F co-treated with Fulvestrant] results in increased methylation of CIAO3 gene (PMID 31601247)
- [INS protein co-treated with Dexamethasone co-treated with 1-Methyl-3-isobutylxanthine co-treated with Indomethacin co-treated with bisphenol F] results in increased expression of CIAO3 mRNA (PMID 28628672)
- [INS protein co-treated with Dexamethasone co-treated with 1-Methyl-3-isobutylxanthine co-treated with Indomethacin co-treated with bisphenol F] results in increased expression of CIZ1 mRNA (PMID 28628672)
- [INS protein co-treated with Dexamethasone co-treated with 1-Methyl-3-isobutylxanthine co-treated with Indomethacin co-treated with bisphenol F] results in decreased expression of CKAP5 mRNA (PMID 28628672)
- [INS protein co-treated with Dexamethasone co-treated with 1-Methyl-3-isobutylxanthine co-treated with Indomethacin co-treated with bisphenol F] results in decreased expression of CKMT2 mRNA (PMID 28628672)
- [INS protein co-treated with Dexamethasone co-treated with 1-Methyl-3-isobutylxanthine co-treated with Indomethacin co-treated with bisphenol F] results in increased expression of CLBA1 mRNA (PMID 28628672)
- [INS protein co-treated with Dexamethasone co-treated with 1-Methyl-3-isobutylxanthine co-treated with Indomethacin co-treated with bisphenol F] results in increased expression of CLCN7 mRNA (PMID 28628672)
- [bisphenol F co-treated with Lipopolysaccharides] results in decreased expression of CLDN1 mRNA (PMID 34774955)
- [bisphenol F co-treated with Lipopolysaccharides] results in decreased expression of CLDN1 protein (PMID 34774955)
- [INS protein co-treated with Dexamethasone co-treated with 1-Methyl-3-isobutylxanthine co-treated with Indomethacin co-treated with bisphenol F] results in increased expression of CLDND2 mRNA (PMID 28628672)
- [bisphenol F co-treated with Fulvestrant] results in decreased methylation of CLEC6A gene (PMID 31601247)
- [INS protein co-treated with Dexamethasone co-treated with 1-Methyl-3-isobutylxanthine co-treated with Indomethacin co-treated with bisphenol F] results in decreased expression of CLIC4 mRNA (PMID 28628672)
- [bisphenol F co-treated with Fulvestrant] results in increased methylation of CLMN gene (PMID 31601247)
- [bisphenol F co-treated with Fulvestrant] results in decreased methylation of CLNK gene (PMID 31601247)
- [INS protein co-treated with Dexamethasone co-treated with 1-Methyl-3-isobutylxanthine co-treated with Indomethacin co-treated with bisphenol F] results in decreased expression of CLP1 mRNA (PMID 28628672)
- [INS protein co-treated with Dexamethasone co-treated with 1-Methyl-3-isobutylxanthine co-treated with Indomethacin co-treated with bisphenol F] results in increased expression of CLSTN1 mRNA (PMID 28628672)
- [bisphenol F co-treated with Fulvestrant] results in decreased methylation of CLTRN gene (PMID 31601247)
- [bisphenol F co-treated with Fulvestrant] results in decreased methylation of CLVS1 gene (PMID 31601247)
- [INS protein co-treated with Dexamethasone co-treated with 1-Methyl-3-isobutylxanthine co-treated with Indomethacin co-treated with bisphenol F] results in increased expression of CMSS1 mRNA (PMID 28628672)
- [INS protein co-treated with Dexamethasone co-treated with 1-Methyl-3-isobutylxanthine co-treated with Indomethacin co-treated with bisphenol F] results in increased expression of CNBP mRNA (PMID 28628672)
- [INS protein co-treated with Dexamethasone co-treated with 1-Methyl-3-isobutylxanthine co-treated with Indomethacin co-treated with bisphenol F] results in decreased expression of CNDP2 mRNA (PMID 28628672)
- [INS protein co-treated with Dexamethasone co-treated with 1-Methyl-3-isobutylxanthine co-treated with Indomethacin co-treated with bisphenol F] results in increased expression of CNN3 mRNA (PMID 28628672)
- [INS protein co-treated with Dexamethasone co-treated with 1-Methyl-3-isobutylxanthine co-treated with Indomethacin co-treated with bisphenol F] results in increased expression of CNOT4 mRNA (PMID 28628672)
- [INS protein co-treated with Dexamethasone co-treated with 1-Methyl-3-isobutylxanthine co-treated with Indomethacin co-treated with bisphenol F] results in decreased expression of CNR1 mRNA (PMID 28628672)
- [INS protein co-treated with Dexamethasone co-treated with 1-Methyl-3-isobutylxanthine co-treated with Indomethacin co-treated with bisphenol F] results in increased expression of COA3 mRNA (PMID 28628672)
- [bisphenol F co-treated with Fulvestrant] results in increased methylation of COBLL1 gene (PMID 31601247)
- [bisphenol F co-treated with Fulvestrant] results in decreased methylation of COL11A2 gene (PMID 31601247)
- [INS protein co-treated with Dexamethasone co-treated with 1-Methyl-3-isobutylxanthine co-treated with Indomethacin co-treated with bisphenol F] results in decreased expression of COL12A1 mRNA (PMID 28628672)
- [INS protein co-treated with Dexamethasone co-treated with 1-Methyl-3-isobutylxanthine co-treated with Indomethacin co-treated with bisphenol F] results in decreased expression of COL18A1 mRNA (PMID 28628672)
- [bisphenol F co-treated with Fulvestrant] results in decreased methylation of COL5A2 gene (PMID 31601247)
- [INS protein co-treated with Dexamethasone co-treated with 1-Methyl-3-isobutylxanthine co-treated with Indomethacin co-treated with bisphenol F] results in decreased expression of COL7A1 mRNA (PMID 28628672)
- [bisphenol F co-treated with Fulvestrant] results in decreased methylation of COL8A1 gene (PMID 31601247)
- [INS protein co-treated with Dexamethasone co-treated with 1-Methyl-3-isobutylxanthine co-treated with Indomethacin co-treated with bisphenol F] results in increased expression of COLEC11 mRNA (PMID 28628672)
- [INS protein co-treated with Dexamethasone co-treated with 1-Methyl-3-isobutylxanthine co-treated with Indomethacin co-treated with bisphenol F] results in increased expression of COLGALT2 mRNA (PMID 28628672)
- [INS protein co-treated with Dexamethasone co-treated with 1-Methyl-3-isobutylxanthine co-treated with Indomethacin co-treated with bisphenol F] results in increased expression of COMMD1 mRNA (PMID 28628672)
- [INS protein co-treated with Dexamethasone co-treated with 1-Methyl-3-isobutylxanthine co-treated with Indomethacin co-treated with bisphenol F] results in increased expression of COMMD6 mRNA (PMID 28628672)
- [INS protein co-treated with Dexamethasone co-treated with 1-Methyl-3-isobutylxanthine co-treated with Indomethacin co-treated with bisphenol F] results in increased expression of COPG1 mRNA (PMID 28628672)
- [INS protein co-treated with Dexamethasone co-treated with 1-Methyl-3-isobutylxanthine co-treated with Indomethacin co-treated with bisphenol F] results in increased expression of COPZ1 mRNA (PMID 28628672)
- [INS protein co-treated with Dexamethasone co-treated with 1-Methyl-3-isobutylxanthine co-treated with Indomethacin co-treated with bisphenol F] results in increased expression of COPZ2 mRNA (PMID 28628672)
- [bisphenol F co-treated with Fulvestrant] results in increased methylation of COQ8A gene (PMID 31601247)
- [INS protein co-treated with Dexamethasone co-treated with 1-Methyl-3-isobutylxanthine co-treated with Indomethacin co-treated with bisphenol F] results in increased expression of CORO1C mRNA (PMID 28628672)
- [bisphenol F co-treated with Fulvestrant] results in increased methylation of CORO2B gene (PMID 31601247)
- [INS protein co-treated with Dexamethasone co-treated with 1-Methyl-3-isobutylxanthine co-treated with Indomethacin co-treated with bisphenol F] results in increased expression of COX16 mRNA (PMID 28628672)
- [INS protein co-treated with Dexamethasone co-treated with 1-Methyl-3-isobutylxanthine co-treated with Indomethacin co-treated with bisphenol F] results in increased expression of COX6B2 mRNA (PMID 28628672)
- [INS protein co-treated with Dexamethasone co-treated with 1-Methyl-3-isobutylxanthine co-treated with Indomethacin co-treated with bisphenol F] results in increased expression of COX7B mRNA (PMID 28628672)
- [INS protein co-treated with Dexamethasone co-treated with 1-Methyl-3-isobutylxanthine co-treated with Indomethacin co-treated with bisphenol F] results in decreased expression of CPEB2 mRNA (PMID 28628672)
- [INS protein co-treated with Dexamethasone co-treated with 1-Methyl-3-isobutylxanthine co-treated with Indomethacin co-treated with bisphenol F] results in decreased expression of CPED1 mRNA (PMID 28628672)
- [INS protein co-treated with Dexamethasone co-treated with 1-Methyl-3-isobutylxanthine co-treated with Indomethacin co-treated with bisphenol F] results in increased expression of CRABP2 mRNA (PMID 28628672)
- [INS protein co-treated with Dexamethasone co-treated with 1-Methyl-3-isobutylxanthine co-treated with Indomethacin co-treated with bisphenol F] results in increased expression of CRADD mRNA (PMID 28628672)
- [bisphenol F co-treated with Fulvestrant] results in decreased methylation of CREB5 gene (PMID 31601247)
- [INS protein co-treated with Dexamethasone co-treated with 1-Methyl-3-isobutylxanthine co-treated with Indomethacin co-treated with bisphenol F] results in decreased expression of CRK mRNA (PMID 28628672)
- [INS protein co-treated with Dexamethasone co-treated with 1-Methyl-3-isobutylxanthine co-treated with Indomethacin co-treated with bisphenol F] results in increased expression of CRNDE mRNA (PMID 28628672)
- [bisphenol F co-treated with Fulvestrant] results in decreased methylation of CSAD gene (PMID 31601247)
- [bisphenol F co-treated with Fulvestrant] results in decreased methylation of CSMD1 gene (PMID 31601247)
- [bisphenol F co-treated with Fulvestrant] results in increased methylation of CSRNP3 gene (PMID 31601247)
- [INS protein co-treated with Dexamethasone co-treated with 1-Methyl-3-isobutylxanthine co-treated with Indomethacin co-treated with bisphenol F] results in increased expression of CST5 mRNA (PMID 28628672)
- [INS protein co-treated with Dexamethasone co-treated with 1-Methyl-3-isobutylxanthine co-treated with Indomethacin co-treated with bisphenol F] results in increased expression of CSTF1 mRNA (PMID 28628672)
- [INS protein co-treated with Dexamethasone co-treated with 1-Methyl-3-isobutylxanthine co-treated with Indomethacin co-treated with bisphenol F] results in increased expression of CSTF3 mRNA (PMID 28628672)
- [INS protein co-treated with Dexamethasone co-treated with 1-Methyl-3-isobutylxanthine co-treated with Indomethacin co-treated with bisphenol F] results in decreased expression of CTBP2 mRNA (PMID 28628672)
- [bisphenol F co-treated with Fulvestrant] results in increased methylation of CTDP1 gene (PMID 31601247)
- [INS protein co-treated with Dexamethasone co-treated with 1-Methyl-3-isobutylxanthine co-treated with Indomethacin co-treated with bisphenol F] results in decreased expression of CTDSPL mRNA (PMID 28628672)
- [bisphenol F co-treated with Fulvestrant] results in decreased methylation of CTNNA2 gene (PMID 31601247)
- [INS protein co-treated with Dexamethasone co-treated with 1-Methyl-3-isobutylxanthine co-treated with Indomethacin co-treated with bisphenol F] results in increased expression of CTNNB1 mRNA (PMID 28628672)
- [INS protein co-treated with Dexamethasone co-treated with 1-Methyl-3-isobutylxanthine co-treated with Indomethacin co-treated with bisphenol F] results in decreased expression of CTNNBL1 mRNA (PMID 28628672)
- [INS protein co-treated with Dexamethasone co-treated with 1-Methyl-3-isobutylxanthine co-treated with Indomethacin co-treated with bisphenol F] results in decreased expression of CUL9 mRNA (PMID 28628672)
- [bisphenol F co-treated with Fulvestrant] results in increased methylation of CUX1 gene (PMID 31601247)
- [INS protein co-treated with Dexamethasone co-treated with 1-Methyl-3-isobutylxanthine co-treated with Indomethacin co-treated with bisphenol F] results in decreased expression of CWC25 mRNA (PMID 28628672)
- [INS protein co-treated with Dexamethasone co-treated with 1-Methyl-3-isobutylxanthine co-treated with Indomethacin co-treated with bisphenol F] results in increased expression of CWC27 mRNA (PMID 28628672)
- [INS protein co-treated with Dexamethasone co-treated with 1-Methyl-3-isobutylxanthine co-treated with Indomethacin co-treated with bisphenol F] results in increased expression of CWF19L1 mRNA (PMID 28628672)
- [INS protein co-treated with Dexamethasone co-treated with 1-Methyl-3-isobutylxanthine co-treated with Indomethacin co-treated with bisphenol F] results in decreased expression of CXCL2 mRNA (PMID 28628672)
- [INS protein co-treated with Dexamethasone co-treated with 1-Methyl-3-isobutylxanthine co-treated with Indomethacin co-treated with bisphenol F] results in decreased expression of CXCL3 mRNA (PMID 28628672)
- [INS protein co-treated with Dexamethasone co-treated with 1-Methyl-3-isobutylxanthine co-treated with Indomethacin co-treated with bisphenol F] results in decreased expression of CXCL5 mRNA (PMID 28628672)
- [INS protein co-treated with Dexamethasone co-treated with 1-Methyl-3-isobutylxanthine co-treated with Indomethacin co-treated with bisphenol F] results in decreased expression of CXORF38 mRNA (PMID 28628672)
- [bisphenol F co-treated with Fulvestrant] results in decreased methylation of CXXC1P1 gene (PMID 31601247)
- [INS protein co-treated with Dexamethasone co-treated with 1-Methyl-3-isobutylxanthine co-treated with Indomethacin co-treated with bisphenol F] results in increased expression of CYB5D2 mRNA (PMID 28628672)
- [INS protein co-treated with Dexamethasone co-treated with 1-Methyl-3-isobutylxanthine co-treated with Indomethacin co-treated with bisphenol F] results in increased expression of CYB5R1 mRNA (PMID 28628672)
- [INS protein co-treated with Dexamethasone co-treated with 1-Methyl-3-isobutylxanthine co-treated with Indomethacin co-treated with bisphenol F] results in increased expression of CYB5R3 mRNA (PMID 28628672)
- [bisphenol F co-treated with cylindrospermopsin] results in decreased expression of CYP1A1 mRNA (PMID 32244372)
- [cylindrospermopsin co-treated with bisphenol F] results in increased expression of CYP1A1 mRNA (PMID 32244372)
- [bisphenol F co-treated with Fulvestrant] results in decreased methylation of CYP1B1 gene (PMID 31601247)
- [bisphenol F co-treated with Fulvestrant] results in decreased methylation of CYP7B1 gene (PMID 31601247)
- [INS protein co-treated with Dexamethasone co-treated with 1-Methyl-3-isobutylxanthine co-treated with Indomethacin co-treated with bisphenol F] results in increased expression of CYRIB mRNA (PMID 28628672)
- [INS protein co-treated with Dexamethasone co-treated with 1-Methyl-3-isobutylxanthine co-treated with Indomethacin co-treated with bisphenol F] results in increased expression of CYSTM1 mRNA (PMID 28628672)
- [bisphenol F co-treated with Fulvestrant] results in increased methylation of CYTH3 gene (PMID 31601247)
- [INS protein co-treated with Dexamethasone co-treated with 1-Methyl-3-isobutylxanthine co-treated with Indomethacin co-treated with bisphenol F] results in decreased expression of D2HGDH mRNA (PMID 28628672)
